# Exosomes (part 2 of 2)
Organism: Homo sapiens
Source: Exocarta, vesicle

Members (5314):
MAPK9, MAPKAPK2, MAPRE1, MAPRE2, MARCKS, MARCKSL1, MARK2, MARK3, MARS1, MARVELD2, MASP1, MASP2, MAT1A, MAT2A, MAT2B, MATN2, MATR3, MAVS, MBD3, MBD3L5, MBD5, MBL2, MBLAC2, MBNL1, MBTPS1, MC1R, MCAM, MCC, MCCC1, MCF2L2, MCM10, MCM2, MCM3, MCM4, MCM5, MCM6, MCM7, MCMBP, MCOLN1, MCTS1, MDH1, MDH2, MDK, MDN1, MDP1, ME1, ME3, MECP2, MED20, MED23
MEGF10, MEGF8, MELTF, MEMO1, MEN1, MEP1A, MEP1B, MEST, MET, METAP2, METRNL, METTL13, METTL16, MEX3B, MFAP4, MFGE8, MFSD1, MFSD2B, MGAM, MGAT1, MGAT4A, MGAT5, MGLL, MGMT, MGP, MGRN1, MGST2, MGST3, MIB1, MIB2, MICA, MICAL1, MID1, MID2, MIER3, MIF, MINDY1, MINDY2, MINK1, MISP, MITD1, MKRN1, MLANA, MLC1, MLEC, MLF2, MLH1, MLKL, MLLT3, MLST8
MME, MMP1, MMP10, MMP14, MMP15, MMP2, MMP24, MMP25, MMP3, MMP7, MMP9, MMRN1, MMRN2, MMS19, MNDA, MOB1A, MOB1B, MOB2, MOCS3, MOGS, MON2, MORC3, MOS, MOV10, MOXD1, MPHOSPH6, MPI, MPL, MPO, MPP1, MPP7, MPPE1, MPST, MPZL1, MPZL2, MRC2, MRE11, MRI1, MROH1, MRPS17, MRPS22, MRTO4, MS4A1, MSH2, MSH3, MSH6, MSI2, MSL1, MSLN, MSMO1
MSMP, MSN, MSRA, MST1R, MTA1, MTA2, MTA3, MTAP, MTCH2, MTCL2, MTHFD1, MTHFD1L, MTMR10, MTMR12, MTOR, MTPN, MTREX, MTSS1, MTTP, MTUS2, MUC1, MUC13, MUC16, MUC17, MUC4, MUC5AC, MUC6, MUC7, MVB12A, MVB12B, MVD, MVK, MVP, MX1, MX2, MXRA5, MXRA8, MYADM, MYBBP1A, MYBPC2, MYCBP2, MYCBPAP, MYCT1, MYD88, MYDGF, MYG1, MYH10, MYH11, MYH13, MYH14
MYH3, MYH7, MYH8, MYH9, MYL1, MYL12A, MYL12B, MYL3, MYL6, MYL6B, MYL9, MYLK, MYLK2, MYLK3, MYO15A, MYO15B, MYO16, MYO18A, MYO1A, MYO1B, MYO1C, MYO1D, MYO1E, MYO1F, MYO1G, MYO3B, MYO5A, MYO5B, MYO6, MYO7A, MYO9B, MYOC, MYOF, MYORG, MYOZ2, N4BP2L2, NAA10, NAA15, NAA16, NAA50, NAALAD2, NAB2, NACA, NACA2, NADSYN1, NAE1, NAGA, NAGK, NAGLU, NAMPT
NANS, NAP1L1, NAP1L4, NAPA, NAPEPLD, NAPG, NAPRT, NAPSA, NARS1, NASP, NAT1, NAT10, NAT8L, NAV1, NAXD, NBEAL2, NBL1, NBR1, NCALD, NCAM1, NCAPD2, NCAPG, NCAPG2, NCAPH, NCBP1, NCBP2, NCCRP1, NCEH1, NCF2, NCF4, NCK1, NCK2, NCKAP1, NCKAP1L, NCL, NCOA4, NCR3LG1, NCS1, NCSTN, NDE1, NDRG1, NDRG2, NDRG3, NDUFS2, NEB, NEBL, NECTIN2, NECTIN3, NEDD1, NEDD4
NEDD4L, NEDD8, NEDD9, NEFH, NEFL, NEFM, NEK10, NEK7, NEK9, NELFB, NELFCD, NELFE, NEO1, NES, NEU1, NF1, NF2, NFATC1, NFATC4, NFIA, NFIL3, NFKB2, NGFR, NGLY1, NHERF1, NHERF2, NHLRC2, NHP2, NHS, NHSL3, NIBAN1, NIBAN2, NID1, NID2, NIF3L1, NIFK, NIN, NINJ1, NIPBL, NIPSNAP1, NISCH, NIT1, NIT2, NKRF, NKX6-1, NLRP8, NMD3, NME1, NME2, NME2P1
NMRAL1, NMT1, NMT2, NOD1, NOL9, NOLC1, NOMO1, NOMO2, NOMO3, NONO, NOP10, NOP14, NOP16, NOP2, NOP56, NOP58, NOP9, NOSTRIN, NOTCH1, NOTCH2, NOX3, NPC1, NPEPPS, NPHS1, NPHS2, NPLOC4, NPM1, NPM3, NPNT, NPR1, NPR3, NPTN, NQO1, NQO2, NR3C1, NRAS, NRF1, NRG2, NRP1, NRP2, NSD2, NSDHL, NSF, NSFL1C, NSMCE3, NSUN2, NT5C, NT5C2, NT5DC1, NT5E
NTMT1, NTPCR, NTRK2, NUB1, NUBP2, NUCB1, NUCB2, NUCKS1, NUDC, NUDCD1, NUDCD2, NUDT16L1, NUDT21, NUDT4, NUDT5, NUDT9, NUMA1, NUMB, NUMBL, NUP107, NUP160, NUP205, NUP210, NUP42, NUP43, NUP85, NUP88, NUP93, NUP98, NUSAP1, NUTF2, NXF1, NXN, NXPE4, OARD1, OAS2, OAS3, OAT, OBP2A, OBSCN, OCIAD2, OCLN, OCRL, OFD1, OGFR, OGN, OGT, OIT3, OLA1, OLFM4
OLFML3, OLR1, OPA1, OPA3, OPRL1, OPRM1, OPTN, OR11L1, OR2A4, OR2T8, ORAI1, ORM1, ORMDL1, ORMDL2, ORMDL3, OS9, OSBP, OSBPL1A, OSGEP, OSM, OSMR, OSTC, OSTF1, OTC, OTUB1, OTUD7A, OTUD7B, OXNAD1, OXSR1, OXTR, P2RX1, P2RX4, P2RX5, P2RX7, P2RY12, P2RY2, P3H1, P4HA1, P4HB, PA2G4, PABPC1, PABPC1L, PABPC3, PABPC4, PABPC5, PACSIN2, PACSIN3, PADI2, PAF1, PAFAH1B1
PAFAH1B2, PAFAH1B3, PAGE2, PAH, PAICS, PAIP1, PAK2, PAK4, PAK6, PALD1, PALM, PALS1, PALS2, PAM, PAMR1, PAN3, PANK2, PANK4, PANX1, PAPPA, PAPPA-AS1, PAPSS1, PAPSS2, PARD3, PARD6B, PARK7, PARP1, PARP10, PARP12, PARP14, PARP16, PARP4, PARP9, PARVA, PARVB, PARVG, PATJ, PATL1, PBLD, PBRM1, PC, PCBD1, PCBP1, PCBP2, PCBP3, PCDH1, PCDHGB5, PCF11, PCID2, PCIF1
PCK1, PCLO, PCMT1, PCNA, PCOLCE, PCSK6, PCSK9, PCYOX1, PCYT1B, PCYT2, PDCD10, PDCD2, PDCD2L, PDCD4, PDCD5, PDCD6, PDCD6IP, PDE12, PDE1C, PDE4DIP, PDE5A, PDE8A, PDGFA, PDGFC, PDGFRB, PDHA1, PDIA2, PDIA3, PDIA4, PDIA5, PDIA6, PDLIM1, PDLIM5, PDLIM7, PDS5A, PDS5B, PDXDC1, PDXK, PDZK1, PDZK1IP1, PEAK1, PEAR1, PEBP1, PECAM1, PEF1, PELI1, PELI2, PELO, PELP1, PEPD
PERP, PES1, PEX1, PEX3, PFAS, PFDN2, PFDN4, PFDN5, PFKFB2, PFKFB3, PFKL, PFKM, PFKP, PFN1, PFN2, PGAM1, PGAM2, PGAM4, PGAM5, PGAP6, PGD, PGK1, PGK2, PGLS, PGLYRP1, PGLYRP2, PGM1, PGM2, PGM2L1, PGM3, PGM5, PGRMC1, PGRMC2, PHACTR4, PHB1, PHB2, PHF23, PHF5A, PHGDH, PHKA1, PHKA2, PHKB, PHLDA1, PHLDA2, PHLDB1, PHLDB2, PHPT1, PI4K2A, PI4KA, PI4KB
PICALM, PIGR, PIK3C2A, PIK3C2B, PIK3C3, PIK3CA, PIK3CB, PIK3R1, PIK3R4, PILRA, PIMREG, PIN1, PIN4, PIP, PIP4K2A, PIP4K2B, PIP4K2C, PIP4P1, PIP4P2, PIP5K1A, PIR, PITHD1, PITPNA, PITPNB, PITPNM1, PKD1, PKD1L3, PKD2, PKD2L2, PKHD1, PKHD1L1, PKLR, PKM, PKN2, PKN3, PKP2, PKP3, PKP4, PLA2G2A, PLAA, PLAT, PLAU, PLAUR, PLBD1, PLBD2, PLCB1, PLCB3, PLCB4, PLCD1, PLCD3
PLCE1, PLCG1, PLCG2, PLCL1, PLCL2, PLD1, PLD3, PLEC, PLEK, PLEK2, PLEKHA1, PLEKHA4, PLEKHA7, PLEKHB2, PLEKHF1, PLEKHF2, PLEKHG3, PLEKHG4B, PLEKHO2, PLG, PLIN2, PLIN3, PLOD1, PLOD2, PLOD3, PLP1, PLP2, PLPP1, PLPP2, PLPP3, PLRG1, PLS1, PLS3, PLSCR1, PLSCR3, PLTP, PLVAP, PLXDC2, PLXNA1, PLXNA2, PLXNA3, PLXNA4, PLXNB1, PLXNB2, PLXNB3, PLXNC1, PLXND1, PM20D1, PM20D2, PMEL
PMFBP1, PMM2, PMVK, PNKP, PNN, PNO1, PNP, PNPLA1, PNPLA6, PODN, PODXL, PODXL2, POF1B, POFUT2, POLB, POLD1, POLD2, POLN, POLR1C, POLR1D, POLR2A, POLR2B, POLR2C, POLR2E, POLR2H, POLR2L, POLR3A, POLR3B, POLR3C, POLR3E, POLRMT, PON1, PON3, POP1, POR, POSTN, POTEB2, POTEB3, POTEE, POTEF, POTEI, POTEJ, POTEKP, POTEM, POU2F2, PPA1, PPA2, PPARG, PPAT, PPBP
PPFIA1, PPFIA2, PPFIA3, PPFIBP1, PPFIBP2, PPIA, PPIB, PPIC, PPID, PPIE, PPIH, PPIL1, PPIP5K2, PPL, PPM1A, PPM1B, PPM1G, PPM1L, PPME1, PPP1CA, PPP1CB, PPP1CC, PPP1R12A, PPP1R12B, PPP1R21, PPP1R7, PPP2CA, PPP2CB, PPP2R1A, PPP2R1B, PPP2R2A, PPP2R2B, PPP2R2C, PPP2R2D, PPP2R5C, PPP2R5E, PPP3CA, PPP4C, PPP4R1, PPP5C, PPP6C, PPP6R1, PPT1, PRCP, PRDM16, PRDX1, PRDX2, PRDX3, PRDX4, PRDX5
PRDX6, PRELP, PREP, PRG4, PRKAA1, PRKAA2, PRKAB2, PRKACA, PRKACB, PRKAG1, PRKAG2, PRKAR1A, PRKAR2A, PRKAR2B, PRKCA, PRKCB, PRKCD, PRKCG, PRKCH, PRKCI, PRKCQ, PRKCSH, PRKCZ, PRKD1, PRKD2, PRKD3, PRKDC, PRKRA, PRKRIP1, PRKX, PRMT1, PRMT5, PRNP, PROCR, PROM1, PROM2, PROS1, PROZ, PRPF19, PRPF31, PRPF38B, PRPF4, PRPF40A, PRPF6, PRPF8, PRPH, PRPH2, PRPS1, PRPS1L1, PRPS2
PRPSAP1, PRPSAP2, PRR14L, PRR27, PRR36, PRR4, PRRC2A, PRRG1, PRRT3, PRSS16, PRSS22, PRSS23, PRSS3, PRSS48, PRSS8, PRTN3, PRXL2A, PRXL2B, PSAP, PSAT1, PSCA, PSIP1, PSMA1, PSMA2, PSMA3, PSMA4, PSMA5, PSMA6, PSMA7, PSMA8, PSMB1, PSMB10, PSMB11, PSMB2, PSMB3, PSMB4, PSMB5, PSMB6, PSMB7, PSMB8, PSMB9, PSMC1, PSMC2, PSMC3, PSMC4, PSMC5, PSMC6, PSMD1, PSMD10, PSMD11
PSMD12, PSMD13, PSMD14, PSMD2, PSMD3, PSMD4, PSMD5, PSMD6, PSMD7, PSMD8, PSMD9, PSME1, PSME2, PSME3, PSME4, PSMG1, PSMG2, PSPC1, PSPH, PSTPIP1, PSTPIP2, PTBP1, PTBP3, PTER, PTGES2, PTGES3, PTGFRN, PTGR1, PTGR2, PTGS1, PTK2, PTK2B, PTK7, PTMA, PTMS, PTP4A1, PTP4A2, PTPA, PTPN1, PTPN11, PTPN13, PTPN18, PTPN2, PTPN23, PTPN6, PTPN7, PTPN9, PTPRA, PTPRB, PTPRC
PTPRCAP, PTPRF, PTPRG, PTPRJ, PTPRK, PTPRO, PTPRS, PTRH2, PTTG1IP, PTX3, PUF60, PUM3, PURA, PURB, PUS1, PUS7, PVR, PWWP3B, PXDN, PXN, PYCR3, PYGB, PYGL, PYGM, PZP, QARS1, QDPR, QNG1, QPCT, QPCTL, QPRT, QSOX1, QSOX2, QTRT1, RAB10, RAB11A, RAB11B, RAB11FIP1, RAB12, RAB13, RAB14, RAB15, RAB17, RAB18, RAB19, RAB1A, RAB1B, RAB1C, RAB20, RAB21
RAB22A, RAB23, RAB25, RAB27A, RAB27B, RAB29, RAB2A, RAB2B, RAB30, RAB32, RAB33A, RAB33B, RAB34, RAB35, RAB37, RAB38, RAB39A, RAB39B, RAB3A, RAB3B, RAB3C, RAB3D, RAB3GAP1, RAB3GAP2, RAB43, RAB4A, RAB4B, RAB5A, RAB5B, RAB5C, RAB6A, RAB6B, RAB6C, RAB6D, RAB7A, RAB8A, RAB8B, RAB9A, RAB9B, RABGAP1, RAC1, RAC2, RAC3, RACGAP1, RACK1, RAD21, RAD23B, RAD50, RAE1, RAF1
RAI14, RALA, RALB, RALGAPB, RALY, RALYL, RAN, RANBP1, RANBP10, RANBP2, RANBP3, RANBP9, RANGAP1, RAP1A, RAP1B, RAP1BL, RAP1GAP2, RAP1GDS1, RAP2A, RAP2B, RAP2C, RAPGEF1, RAPGEF3, RAPGEF6, RARA, RARRES1, RARS1, RASA1, RASA2, RASA3, RASA4, RASAL1, RASAL3, RASGRP2, RASSF2, RB1, RB1CC1, RBBP4, RBBP6, RBBP7, RBL2, RBM12, RBM14, RBM19, RBM22, RBM25, RBM28, RBM3, RBM39, RBM4
RBM6, RBM8A, RBMX, RBP1, RBP4, RBP5, RBX1, RC3H1, RCC1, RCC2, RCL1, RCN1, RCN2, RCOR2, RDH11, RDH14, RDH5, RDX, RECQL, REEP5, REG4, REL, RELCH, RELL1, RELN, RENBP, RER1, RET, RETN, RFC1, RFC2, RFC3, RFC4, RFC5, RFFL, RFTN1, RGN, RGS10, RGS16, RGS18, RGS20, RGS3, RGS6, RHBDF1, RHBDF2, RHCG, RHEB, RHOA, RHOB, RHOBTB3
RHOC, RHOF, RHOG, RHOQ, RHPN2, RIC8A, RIC8B, RICTOR, RIDA, RIGI, RIMOC1, RIOK3, RIPK3, RIPOR1, RIPOR3, RMDN2, RMND5A, RNASE2, RNASE4, RNASE7, RNASEH2A, RNF11, RNF123, RNF149, RNF20, RNF213, RNF40, RNGTT, RNH1, RNPEP, RNPS1, RO60, ROBO2, ROCK1, ROCK2, ROGDI, ROR1, RP2, RPA1, RPA2, RPGRIP1L, RPIA, RPL10, RPL10A, RPL10L, RPL11, RPL12, RPL13, RPL13A, RPL14
RPL15, RPL17, RPL18, RPL18A, RPL19, RPL21, RPL22, RPL22L1, RPL23, RPL23A, RPL24, RPL26, RPL26L1, RPL27, RPL27A, RPL28, RPL29, RPL3, RPL30, RPL31, RPL32, RPL34, RPL35, RPL35A, RPL36, RPL37A, RPL38, RPL4, RPL5, RPL6, RPL7, RPL7A, RPL8, RPL9P8, RPLP0, RPLP0P6, RPLP1, RPLP2, RPN1, RPN2, RPP30, RPRD1B, RPS10, RPS11, RPS12, RPS13, RPS14, RPS15, RPS15A, RPS16
RPS17, RPS18, RPS19, RPS2, RPS20, RPS21, RPS23, RPS24, RPS25, RPS26, RPS27, RPS27A, RPS27L, RPS28, RPS29, RPS3, RPS3A, RPS4X, RPS4Y1, RPS4Y2, RPS5, RPS6, RPS6KA1, RPS6KA3, RPS6KA4, RPS6KA5, RPS6KA6, RPS7, RPS8, RPS9, RPSA, RPSA2, RPTN, RPTOR, RRAGA, RRAGB, RRAGC, RRAGD, RRAS, RRAS2, RREB1, RRM1, RRM2, RRP12, RRP1B, RRP9, RRS1, RSL1D1, RSPRY1, RSU1
RTCA, RTCB, RTEL1, RTKN, RTL1, RTN2, RTN3, RTN4, RTN4R, RTRAF, RUFY1, RUSC2, RUVBL1, RUVBL2, RYR1, RYR2, S100A10, S100A11, S100A13, S100A14, S100A16, S100A4, S100A6, S100A7, S100A7A, S100A8, S100A9, S100P, S100PBP, SAA1, SAA2, SAA4, SACM1L, SACS, SAE1, SAG, SALL1, SAMD4A, SAMD9, SAMD9L, SAMHD1, SAMM50, SAP18, SAP30, SAR1A, SAR1B, SARG, SARS1, SART3, SASS6
SAT2, SATB1, SBDS, SBF1, SBSN, SCAMP1, SCAMP2, SCAMP3, SCAMP4, SCARB1, SCARB2, SCCPDH, SCEL, SCFD1, SCGB2A1, SCGB3A1, SCIN, SCN10A, SCN11A, SCN5A, SCOC, SCPEP1, SCRIB, SCRN1, SCRN2, SCRT1, SCYL1, SCYL2, SDC1, SDC2, SDC4, SDCBP, SDCBP2, SDF2L1, SDF4, SDHA, SDK2, SEC11A, SEC13, SEC14L4, SEC16A, SEC22B, SEC23A, SEC23B, SEC23IP, SEC24A, SEC24B, SEC24C, SEC24D, SEC31A
SEC61B, SECTM1, SEH1L, SELENBP1, SELENOP, SELL, SELP, SELPLG, SEMA3C, SEMA3F, SEMA3G, SEMA4C, SEMA5A, SEMG1, SEMG2, SERBP1, SERINC1, SERINC2, SERINC3, SERINC5, SERPINA1, SERPINA3, SERPINA4, SERPINA5, SERPINA7, SERPINB1, SERPINB12, SERPINB13, SERPINB3, SERPINB4, SERPINB5, SERPINB6, SERPINB9, SERPINC1, SERPIND1, SERPINE1, SERPINE2, SERPINF1, SERPINF2, SERPING1, SERPINH1, SESTD1, SET, SETD4, SF3A1, SF3A2, SF3A3, SF3B1, SF3B2, SF3B3
SF3B4, SF3B6, SFI1, SFMBT1, SFN, SFPQ, SFRP1, SFRP4, SFT2D2, SFXN1, SGPL1, SGSH, SGTA, SH2B1, SH2D1A, SH3BGRL, SH3BGRL3, SH3BP4, SH3GL1, SH3GLB1, SH3KBP1, SHANK3, SHB, SHBG, SHC1, SHC2, SHISA2, SHMT1, SHMT2, SHOC2, SHPK, SHROOM1, SHROOM2, SHROOM3, SHTN1, SI, SIAE, SIGIRR, SIGLEC1, SIPA1L1, SIRPA, SIRPB1, SIT1, SKAP1, SKAP2, SKIC2, SKIC3, SKIC8, SKOR2, SKP1
SLA2, SLAIN1, SLAMF1, SLAMF6, SLC10A3, SLC12A1, SLC12A2, SLC12A3, SLC12A4, SLC12A5, SLC12A6, SLC12A7, SLC12A9, SLC13A2, SLC13A3, SLC15A2, SLC16A1, SLC16A10, SLC16A3, SLC16A6, SLC19A1, SLC19A2, SLC1A1, SLC1A3, SLC1A4, SLC1A5, SLC20A1, SLC20A2, SLC22A11, SLC22A12, SLC22A13, SLC22A16, SLC22A2, SLC22A5, SLC22A6, SLC22A8, SLC23A1, SLC23A2, SLC25A1, SLC25A10, SLC25A11, SLC25A13, SLC25A3, SLC25A31, SLC25A4, SLC25A5, SLC25A6, SLC26A11, SLC26A2, SLC26A4
SLC26A6, SLC26A9, SLC27A2, SLC29A1, SLC29A2, SLC2A1, SLC2A12, SLC2A14, SLC2A3, SLC2A5, SLC30A1, SLC31A1, SLC34A1, SLC34A2, SLC35B2, SLC35D2, SLC35D3, SLC35F6, SLC36A2, SLC37A2, SLC38A1, SLC38A2, SLC38A3, SLC38A5, SLC39A1, SLC39A10, SLC39A14, SLC39A4, SLC39A5, SLC39A6, SLC39A9, SLC3A1, SLC3A2, SLC43A1, SLC43A3, SLC44A1, SLC44A2, SLC44A4, SLC45A2, SLC46A1, SLC46A3, SLC4A1, SLC4A11, SLC4A2, SLC4A4, SLC4A7, SLC4A8, SLC52A2, SLC5A1, SLC5A10
SLC5A12, SLC5A2, SLC5A3, SLC5A5, SLC5A6, SLC5A8, SLC5A9, SLC6A13, SLC6A14, SLC6A15, SLC6A17, SLC6A19, SLC6A4, SLC6A6, SLC6A8, SLC6A9, SLC7A1, SLC7A10, SLC7A11, SLC7A2, SLC7A5, SLC7A8, SLC8A1, SLC9A1, SLC9A3, SLC9A9, SLC9C1, SLCO3A1, SLCO4A1, SLCO4C1, SLFN11, SLFN5, SLIT2, SLK, SLPI, SLTM, SMAD2, SMAD5, SMARCA4, SMARCA5, SMARCB1, SMARCC1, SMARCC2, SMARCD1, SMARCD2, SMARCE1, SMC1A, SMC2, SMC3, SMC4
SMC5, SMCHD1, SMIM22, SMIM24, SMN1, SMO, SMPDL3B, SMS, SMTN, SMU1, SMURF1, SNAP23, SNAP25, SNAP29, SNCA, SNCB, SNCG, SND1, SNF8, SNRNP200, SNRNP40, SNRNP70, SNRPA, SNRPA1, SNRPB, SNRPB2, SNRPD1, SNRPD2, SNRPD3, SNRPE, SNRPF, SNRPG, SNRPN, SNTA1, SNTB1, SNTB2, SNU13, SNX1, SNX12, SNX17, SNX18, SNX2, SNX25, SNX27, SNX3, SNX33, SNX4, SNX5, SNX6, SNX9
SOD1, SOD3, SON, SORBS1, SORBS3, SORCS2, SORD, SORL1, SORT1, SOX1, SOX18, SPACA1, SPAG1, SPAG5, SPAG9, SPARC, SPART, SPAST, SPATA21, SPATA31H1, SPATA7, SPCS2, SPCS3, SPECC1, SPECC1L, SPEF2, SPEN, SPG11, SPG21, SPIDR, SPINK1, SPINK5, SPINT1, SPINT2, SPIRE1, SPN, SPNS1, SPOCK1, SPON1, SPON2, SPP1, SPP2, SPPL2A, SPR, SPRR3, SPRY1, SPRY4, SPRYD7, SPTAN1, SPTB
SPTBN1, SPTBN2, SPTBN4, SPTBN5, SPTLC1, SQSTM1, SRA1, SRC, SREK1, SRGAP1, SRGAP2, SRGN, SRI, SRM, SRP14, SRP54, SRP68, SRP72, SRP9, SRPK1, SRPK2, SRPRA, SRPRB, SRPX, SRPX2, SRRM2, SRRT, SRSF1, SRSF10, SRSF2, SRSF3, SRSF4, SRSF5, SRSF6, SRSF7, SRSF9, SSB, SSBP1, SSPOP, SSR1, SSR3, SSR4, SSRP1, ST13, ST13P4, ST13P5, ST14, ST3GAL1, ST3GAL4, ST3GAL6
ST6GALNAC6, STAG2, STAG3, STAM, STAM2, STAMBP, STAP2, STARD10, STARD9, STAT1, STAT2, STAT3, STAT5A, STAT6, STAU1, STAU2, STC1, STC2, STEAP3, STEAP4, STIM1, STIP1, STK10, STK11, STK17B, STK24, STK25, STK26, STK38, STK38L, STK39, STK4, STMN1, STN1, STOM, STOML2, STOML3, STON2, STRA6, STRAP, STRBP, STRIP1, STRN3, STT3A, STT3B, STUB1, STX10, STX11, STX12, STX16
STX1A, STX1B, STX2, STX3, STX4, STX6, STX7, STX8, STXBP1, STXBP2, STXBP3, STXBP4, STXBP5, STXBP6, SUB1, SUCLA2, SUCLG1, SUCLG2, SUCNR1, SUGT1, SULF2, SULT1A1, SULT2B1, SUMO2, SUMO3, SUMO4, SUPT16H, SUPT20H, SUPT5H, SURF4, SUSD1, SUSD2, SUSD3, SVEP1, SVIP, SWAP70, SYCP2, SYK, SYMPK, SYN2, SYNCRIP, SYNE1, SYNE2, SYNGR1, SYNGR2, SYNJ2, SYNRG, SYPL1, SYT1, SYT5
SYT9, SYTL1, SYTL2, SYTL4, SYTL5, SZT2, TAAR2, TACC2, TACSTD2, TAF10, TAGLN, TAGLN2, TALDO1, TANC1, TAOK1, TAOK2, TAOK3, TAP1, TAPBP, TARBP1, TARDBP, TARS1, TARS3, TAS2R60, TASOR2, TAX1BP1, TAX1BP3, TBC1D1, TBC1D10A, TBC1D10B, TBC1D15, TBC1D2, TBC1D21, TBC1D24, TBC1D32, TBCA, TBCB, TBCD, TBCE, TBK1, TBL1XR1, TBXA2R, TBXAS1, TC2N, TCAF1, TCEA1, TCIRG1, TCN1, TCOF1, TCP1
TDP2, TDRD9, TEC, TECTA, TEKT3, TEKTL1, TELO2, TENM3, TENM4, TEP1, TERF1, TERF2IP, TES, TESC, TESK1, TEX10, TF, TFG, TFPI, TFRC, TGFB1, TGFB2, TGFBI, TGFBR2, TGFBR3, TGFBRAP1, TGM1, TGM2, TGM3, TGM4, TGOLN2, THADA, THAP11, THBS1, THBS2, THBS4, THEMIS, THEMIS2, THNSL1, THNSL2, THOC1, THOC2, THOC5, THOC6, THOC7, THOP1, THRAP3, THSD1, THSD4, THSD7A
THY1, THYN1, TIAL1, TIAM2, TIGD4, TIMM50, TIMP1, TIMP2, TIMP3, TINAGL1, TIPRL, TJP1, TJP2, TK1, TKFC, TKT, TLN1, TLN2, TLR2, TM7SF3, TM9SF2, TM9SF3, TM9SF4, TMBIM1, TMBIM6, TMC6, TMC7, TMC8, TMCO1, TMED1, TMED10, TMED2, TMED4, TMED5, TMED7, TMED8, TMED9, TMEM100, TMEM104, TMEM109, TMEM117, TMEM165, TMEM176B, TMEM192, TMEM200A, TMEM237, TMEM256, TMEM268, TMEM30A, TMEM30B
TMEM33, TMEM38A, TMEM40, TMEM43, TMEM45B, TMEM47, TMEM50A, TMEM51, TMEM52B, TMEM59, TMEM63A, TMEM63B, TMEM87A, TMEM87B, TMEM9, TMEM94, TMF1, TMOD2, TMOD3, TMPO, TMPRSS11B, TMPRSS11D, TMPRSS2, TMPRSS4, TMX1, TMX2, TNC, TNFAIP2, TNFAIP3, TNFAIP8, TNFRSF10A, TNFRSF10B, TNFRSF10D, TNFRSF11B, TNFRSF12A, TNFRSF1A, TNFRSF21, TNFRSF8, TNFSF10, TNFSF12, TNFSF13, TNFSF18, TNIK, TNIP1, TNK2, TNKS1BP1, TNNI2, TNPO1, TNPO2, TNPO3
TNS3, TNS4, TOE1, TOGARAM1, TOLLIP, TOM1, TOM1L1, TOM1L2, TOMM22, TOMM34, TOMM40, TOMM70, TOP1, TOP2A, TOP2B, TOR1A, TOR1B, TOR3A, TOR4A, TP53RK, TPBG, TPBGL, TPCN1, TPD52, TPD52L2, TPI1, TPM1, TPM2, TPM3, TPM4, TPMT, TPP1, TPP2, TPPP, TPRG1L, TPRN, TPST2, TPT1, TRA2A, TRA2B, TRADD, TRAF1, TRAF4, TRAK1, TRANK1, TRAP1, TRAPPC10, TRAPPC11, TRAPPC12, TRAPPC13
TRAPPC3, TRAPPC4, TRAPPC5, TRAPPC8, TRAPPC9, TRAT1, TREH, TREM1, TREML1, TREML2, TRHDE, TRIM16, TRIM21, TRIM23, TRIM25, TRIM26, TRIM28, TRIM32, TRIM38, TRIM40, TRIM41, TRIM56, TRIM58, TRIM65, TRIM69, TRIO, TRIOBP, TRIP10, TRIP11, TRIP12, TRIP13, TRIP6, TRMT1, TRMT10A, TRMT112, TRMT1L, TRMT2A, TRMT61A, TRPC6, TRPM4, TRPV4, TRRAP, TRUB1, TSBP1, TSC2, TSG101, TSHR, TSHZ1, TSKU, TSN
TSNAX, TSNAXIP1, TSPAN1, TSPAN10, TSPAN14, TSPAN15, TSPAN3, TSPAN33, TSPAN4, TSPAN5, TSPAN6, TSPAN8, TSPAN9, TSPO, TSPYL4, TSR1, TST, TTBK2, TTC17, TTC21B, TTC27, TTC38, TTC39A, TTC7A, TTC7B, TTI1, TTI2, TTLL12, TTLL3, TTN, TTR, TTYH2, TTYH3, TUBA1A, TUBA1B, TUBA1C, TUBA3C, TUBA3D, TUBA3E, TUBA4A, TUBA4B, TUBA8, TUBAL3, TUBB, TUBB1, TUBB2A, TUBB2B, TUBB3, TUBB4A, TUBB4B
TUBB6, TUBB8, TUBG1, TUBGCP2, TUBGCP3, TUBGCP4, TUFM, TUT4, TWF1, TWF2, TXLNA, TXN, TXNDC16, TXNDC17, TXNDC5, TXNDC8, TXNL1, TXNRD1, TYK2, TYMP, TYRP1, TYW5, U2AF1, U2AF1L4, U2AF2, U2SURP, UACA, UAP1, UAP1L1, UBA1, UBA2, UBA5, UBA52, UBA6, UBA7, UBAC1, UBAC2, UBAP1, UBAP2L, UBASH3B, UBB, UBC, UBE2D2, UBE2D3, UBE2G1, UBE2K, UBE2L3, UBE2M, UBE2N, UBE2NL
UBE2O, UBE2V1, UBE2V2, UBE2Z, UBE3A, UBE3B, UBE3C, UBE4A, UBE4B, UBL3, UBQLN1, UBQLN2, UBQLN4, UBR2, UBR4, UBTD1, UBTD2, UBXN1, UBXN6, UCHL1, UCHL3, UCHL5, UCK2, UEVLD, UFC1, UFD1, UFL1, UGCG, UGDH, UGGT1, UGP2, UHRF1, ULK3, UMOD, UMPS, UNC119B, UNC13B, UNC13C, UNC13D, UNC45A, UNC5D, UNC80, UPB1, UPF1, UPK1A, UPK1B, UPK2, UPK3A, UPK3BL1, UPP1
UQCRC1, UQCRC2, URB1, UROD, USO1, USP1, USP11, USP14, USP15, USP24, USP39, USP4, USP46, USP49, USP5, USP6NL, USP7, USP9X, USP9Y, UTP14A, UTP20, UTRN, UTS2, UXS1, VAC14, VAMP1, VAMP2, VAMP3, VAMP5, VAMP7, VAMP8, VANGL1, VAPA, VAPB, VARS1, VASN, VASP, VAT1, VAT1L, VAV1, VAV3, VBP1, VCAN, VCF1, VCL, VCP, VCPIP1, VDAC1, VDAC2, VDAC3
VEGFC, VIL1, VIM, VMA22, VMO1, VNN1, VPS11, VPS13C, VPS13D, VPS16, VPS18, VPS25, VPS26A, VPS26B, VPS26C, VPS28, VPS29, VPS33A, VPS33B, VPS35, VPS35L, VPS36, VPS37B, VPS37C, VPS37D, VPS39, VPS41, VPS45, VPS4A, VPS4B, VPS50, VPS51, VPS52, VPS53, VPS8, VRK1, VRK3, VSIR, VSX2, VTA1, VTI1A, VTI1B, VTN, VWA1, VWA2, VWA3B, VWF, WARS1, WAS, WASF1
WASF2, WASF3, WASHC4, WASHC5, WASL, WBP2, WDFY1, WDFY4, WDR1, WDR11, WDR12, WDR18, WDR26, WDR33, WDR37, WDR4, WDR43, WDR44, WDR48, WDR5, WDR7, WDR70, WDR77, WDR82, WDTC1, WEE1, WIPF1, WIZ, WNT10B, WNT3A, WNT5A, WNT5B, WRNIP1, WWP1, WWP2, XAB2, XDH, XPNPEP1, XPNPEP2, XPNPEP3, XPO1, XPO4, XPO5, XPO6, XPO7, XPOT, XPR1, XRCC5, XRCC6, XRN2
XYLB, YARS1, YBX1, YBX2, YBX3, YES1, YIF1B, YIPF2, YIPF6, YKT6, YTHDC2, YWHAB, YWHAE, YWHAG, YWHAH, YWHAQ, YWHAZ, ZAP70, ZBTB10, ZBTB4, ZBTB49, ZC3HAV1, ZC3HAV1L, ZC4H2, ZDHHC1, ZDHHC13, ZDHHC18, ZDHHC20, ZDHHC5, ZFAND5, ZFC3H1, ZFPM1, ZFYVE26, ZG16B, ZGRF1, ZKSCAN5, ZMPSTE24, ZMYM1, ZNF114, ZNF134, ZNF169, ZNF185, ZNF205, ZNF217, ZNF254, ZNF28, ZNF326, ZNF33A, ZNF486, ZNF503
ZNF518A, ZNF541, ZNF571, ZNF614, ZNF624, ZNF638, ZNF764, ZNF792, ZNF862, ZNHIT6, ZP3, ZW10, ZYX, ZZEF1